Pathway: (R)-pantothenate biosynthesis
Organism: Burkholderia pseudomallei (strain K96243)

Class: Cofactor biosynthesis

Sub-pathway: (R)-pantoate from 3-methyl-2-oxobutanoate
Step 1 of 2: 3-methyl-2-oxobutanoate hydroxymethyltransferase, gene panB (BPSL2824), UniProt Q63R49, EC 2.1.2.11
  (6R)-5,10-methylene-5,6,7,8-tetrahydrofolate + 3-methyl-2-oxobutanoate + H2O = 2-dehydropantoate + (6S)-5,6,7,8-tetrahydrofolate [RHEA:11824]
  Cofactors: Mg(2+)
  Location: Cytoplasm
  Evidence for the pathway: by sequence model

Sub-pathway: beta-alanine from L-aspartate
Step 1 of 1: Aspartate 1-decarboxylase, gene panD (BPSL0990), UniProt Q63W98, EC 4.1.1.11
  L-aspartate + H(+) = beta-alanine + CO2 [RHEA:19497]
  Cofactors: pyruvate
  Location: Cytoplasm
  Function: Catalyzes the pyruvoyl-dependent decarboxylation of aspartate to produce beta-alanine.
  Evidence for the pathway: by sequence model

Sub-pathway: (R)-pantothenate from (R)-pantoate and beta-alanine
Step 1 of 1: Pantothenate synthetase, gene panC (BPSL0991), UniProt Q63W97, EC 6.3.2.1
  (R)-pantoate + beta-alanine + ATP = (R)-pantothenate + AMP + diphosphate + H(+) [RHEA:10912]
  Location: Cytoplasm
  Function: Catalyzes the condensation of pantoate with beta-alanine in an ATP-dependent reaction via a pantoyl-adenylate intermediate.
  Evidence for the pathway: by sequence model
